Fgr-Pyk2-p190RhoGap complex
Mus musculus, CORUM

Functions: cell migration
Purification: coimmunoprecipitation
Reference: PMID 15561106

Subunits (3):
- Fgr (FGR proto-oncogene, Src family tyrosine kinase): Tyrosine-protein kinase Fgr 
- Arhgap35 (Rho GTPase activating protein 35): Rho GTPase-activating protein 35 
- Ptk2b (PTK2 protein tyrosine kinase 2 beta): Protein-tyrosine kinase 2-beta
